A mathematical model

Component membrane
  values: V = -84.09 millivolt, R = 8314 millijoule per mole kelvin, T = 310 kelvin, F = 96845 coulomb per mole, C = 1 microF, I_stim = -100 microA per microF, stim_period = 1000 millisecond, stim_duration = 1 millisecond, stim_amplitude = -100 microA per microF
  d(V)/dtime = (I_stim - (i_Na + i_Ca_L + i_Ca_T + i_Kr + i_Ks + i_NaCa + i_K1 + i_Kp + i_p_Ca + i_Na_b + i_Ca_b + i_NaK + i_to + i_Cl_Ca)) / C
Component fast_sodium_current
  values: E_Na = 70.54 millivolt, g_Na = 8 milliS per microF
  i_Na = g_Na * m^3 * h * j * (V - E_Na)
Component fast_sodium_current_m_gate
  values: m = 0
  alpha_m = 0.32 * (V + 47.13) / (1 - exp((-0.1) * (V + 47.13)))
  beta_m = 0.08 * exp((-V) / 11)
  d(m)/dtime = alpha_m * (1 - m) - beta_m * m
Component fast_sodium_current_h_gate
  values: h = 0.75
  alpha_h = {0.135 * exp((80 + V) / (-6.8)) if V < -40; otherwise 0}
  beta_h = {3.56 * exp(0.079 * V) + 310000 * exp(0.35 * V) if V < -40; otherwise 1 / (0.13 * (1 + exp((-(V + 10.66)) / 11.1)))}
  d(h)/dtime = alpha_h * (1 - h) - beta_h * h
Component fast_sodium_current_j_gate
  values: j = 0.75
  alpha_j = {((-127140) * exp(0.2444 * V) - 3.474e-05 * exp((-0.04391) * V)) * (V + 37.78) / (1 + exp(0.311 * (V + 79.23))) if V < -40; otherwise 0}
  beta_j = {0.1212 * exp((-0.01052) * V) / (1 + exp((-0.1378) * (V + 40.14))) if V < -40; otherwise 0.3 * exp((-2.535e-07) * V) / (1 + exp((-0.1) * (V + 32)))}
  d(j)/dtime = alpha_j * (1 - j) - beta_j * j
Component L_type_Ca_channel
  values: P_Ca = 0.00054 cm per second, P_Na = 6.75e-07 cm per second, P_K = 1.93e-07 cm per second, gamma_Cai = 1, gamma_Cao = 0.34, gamma_Nai = 0.75, gamma_Nao = 0.75, gamma_Ki = 0.75, gamma_Ko = 0.75
  i_CaCa = d * f * f_Ca * I_CaCa
  i_CaNa = d * f * f_Ca * I_CaNa
  i_CaK = d * f * f_Ca * I_CaK
  I_CaCa = P_Ca * 2^2 * V * F^2 / (R * T) * (gamma_Cai * Cai * exp(2 * V * F / (R * T)) - gamma_Cao * Cao) / (exp(2 * V * F / (R * T)) - 1)
  I_CaNa = P_Na * 1^2 * V * F^2 / (R * T) * (gamma_Nai * Nai * exp(1 * V * F / (R * T)) - gamma_Nao * Nao) / (exp(1 * V * F / (R * T)) - 1)
  I_CaK = P_K * 1^2 * V * F^2 / (R * T) * (gamma_Ki * Ki * exp(1 * V * F / (R * T)) - gamma_Ko * Ko) / (exp(1 * V * F / (R * T)) - 1)
  i_Ca_L = i_CaCa + i_CaK + i_CaNa
Component L_type_Ca_channel_d_gate
  values: d = 0
  alpha_d = d_infinity / tau_d
  d_infinity = 1 / (1 + exp(-(V + 10) / 6.24))
  tau_d = d_infinity * (1 - exp(-(V + 10) / 6.24)) / (0.035 * (V + 10))
  beta_d = (1 - d_infinity) / tau_d
  d(d)/dtime = alpha_d * (1 - d) - beta_d * d
Component L_type_Ca_channel_f_gate
  values: f = 1
  alpha_f = f_infinity / tau_f
  f_infinity = 1 / (1 + exp((V + 35.06) / 8.6)) + 0.6 / (1 + exp((50 - V) / 20))
  tau_f = 1 / (0.0197 * exp(-(0.0337 * (V + 10))^2) + 0.02)
  beta_f = (1 - f_infinity) / tau_f
  d(f)/dtime = alpha_f * (1 - f) - beta_f * f
Component L_type_Ca_channel_f_Ca_gate
  values: Km_Ca = 0.6 micromolar
  f_Ca = 1 / (1 + (Cai / Km_Ca)^2)
Component T_type_Ca_channel
  values: g_Ca_T = 0.05 milliS per microF
  i_Ca_T = g_Ca_T * b * g * (V - E_Ca)
  E_Ca = R * T / (2 * F) * ln(Cao / Cai)
Component T_type_Ca_channel_b_gate
  values: b = 0.00136738
  d(b)/dtime = (b_infinity - b) / tau_b
  b_infinity = 1 / (1 + exp((-(V + 48)) / 6.1))
  tau_b = 0.1 + 5.4 / (1 + exp((V + 100) / 33))
Component T_type_Ca_channel_g_gate
  values: g = 0.988814
  d(g)/dtime = (g_infinity - g) / tau_g
  g_infinity = 1 / (1 + exp((V + 66) / 6.6))
  tau_g = 8 + 32 / (1 + exp((V + 65) / 5))
Component rapid_time_dependent_potassium_current
  values: g_Kr = 0.035 milliS per microF
  g_Kr = 0.02612 * sqrt(Ko / 5.4)
  E_Kr = R * T / F * ln(Ko / Ki)
  i_Kr = g_Kr * Xr * Rr * (V - E_Kr)
Component rapid_time_dependent_potassium_current_Xr_gate
  d(Xr)/dtime = (Xr_infinity - Xr) / tau_Xr
  Xr_infinity = 1 / (1 + exp((-(V + 50)) / 7.5))
  tau_Xr = 1 / (0.00138 * (V + 7) / (1 - exp((-0.123) * (V + 7))) + 0.00061 * (V + 10) / exp(0.145 * (V + 10) * 0.145 - 1))
Component rapid_time_dependent_potassium_current_Rr_gate
  Rr = 1 / (1 + exp((V + 33) / 22.4))
Component slow_time_dependent_potassium_current
  values: p_Ca = 0.01833, P_NaK = 0.01833
  g_Ks = (0.057 + 0.19) / (1 + exp((-7.2 + p_Ca) / 0.6))
  p_Ca = -log10(Cai) + 3
  E_Ks = R * T / F * ln((Ko + P_NaK * Nao) / (Ki + P_NaK * Nai))
  i_Ks = g_Ks * Xs^2 * (V - E_Ks)
Component slow_time_dependent_potassium_current_Xs_gate
  d(Xs)/dtime = (Xs_infinity - Xs) / tau_Xs
  Xs_infinity = 1 / (1 + exp((-(V + -1.5)) / 16.7))
  tau_Xs = 1 / (7.19e-05 * (V + 30) / (1 - exp((-0.148) * (V + 30))) + 0.000131 * (V + 30) / (exp(0.0687 * (V + 30)) - 1))
Component Na_Ca_exchanger
  values: K_NaCa = 2600 microA per microF, K_mNa = 87.5 millimolar, K_sat = 0.1, eta = 0.35
  i_NaCa = K_NaCa * 1 / (K_mNa^3 + Nao^3) * 1 / (K_mCa + Cao) * 1 / (1 + K_sat * exp((eta - 1) * V * F / (R * T))) * (exp(eta * V * F / (R * T)) * Nai^3 * Cao - exp((eta - 1) * V * F / (R * T)) * Nao^3 * Cai)
Component time_independent_potassium_current
  values: g_K1 = 0.54 milliS per microF
  g_K1 = 0.75 * sqrt(Ko / 5.4)
  E_K1 = R * T / F * ln(Ko / Ki)
  i_K1 = g_K1 * K1_infinity * (V - E_K1)
Component time_independent_potassium_current_K1_gate
  alpha_K1 = 1.02 / (1 + exp(0.2385 * (V - E_K1 - 59.215)))
  beta_K1 = (0.49124 * exp((V + 5.476 - E_K1) / 12.45) + exp((V - (E_K1 + 594.31)) / 16.2)) / (1 + exp((-0.5143) * (V - (E_K1 + 4.753))))
  K1_infinity = alpha_K1 / (alpha_K1 + beta_K1)
Component plateau_potassium_current
  values: g_Kp = 0.008 milliS per microF
  E_Kp = E_K1
  Kp = 1 / (1 + exp((7.488 - V) / 5.98))
  i_Kp = g_Kp * Kp * (V - E_Kp)
Component sarcolemmal_calcium_pump
  values: K_mpCa = 0.5 micromolar, I_pCa = 1.15 microA per microF
  i_p_Ca = I_pCa * Cai / (K_mpCa + Cai)
Component sodium_background_current
  values: g_Nab = 0.00141 milliS per microF
  E_NaN = E_Na
  i_Na_b = g_Nab * (V - E_NaN)
Component calcium_background_current
  values: g_Cab = 0.003016 milliS per microF
  E_CaN = R * T / (2 * F) * ln(Cao / Cai)
  i_Ca_b = g_Cab * (V - E_CaN)
Component sodium_potassium_pump
  values: K_mNai = 10 millimolar, K_mKo = 1.5 millimolar
  f_NaK = 1 / (1 + 0.1245 * exp((-0.1) * V * F / (R * T)) + 0.0365 * sigma * exp(-V * F / (R * T)))
  sigma = 1 / 7 * (exp(Nao / 67.3) - 1)
  i_NaK = I_NaK * f_NaK * 1 / (1 + sqrt((K_mNai / Nai)^3)) * Ko / (Ko + K_mKo)
Component calcium_activated_current
  values: K_mCa = 0.1 micromolar, g_Cl = 10 milliS per microF
  i_Cl_Ca = g_Cl * (V - E_Cl) / (1 + K_mCa / Cai)
Component transient_outward_potassium_current
  values: g_to = 0.06 milliS per microF
  i_to = g_to * X_to * Y_to * (V - E_K)
Component transient_outward_potassium_current_X_to_gate
  values: X_to = 3.742e-05
  alpha_X_to = 0.04561 * exp(0.03577 * V)
  beta_X_to = 0.0989 * exp((-0.06237) * V)
Component transient_outward_potassium_current_Y_to_gate
  values: Y_to = 1
  alpha_Y_to = 0.005415 * exp((-(V + 33.5) / 5) / (1 + 0.051335 * exp(-(V + 33.5) / 5)))
  beta_Y_to = 0.005415 * exp((V + 33.5) / 5 / (1 + 0.051335 * exp((V + 33.5) / 5)))
Component Ca_buffers_in_the_myoplasm
  values: K_mTRPN = 0.5 micromolar, K_mCMDN = 2.38 micromolar, TRPN_max = 70 micromolar, CMDN_max = 50 micromolar
  TRPN_buff = TRPN_max * Cai / (Cai + K_mTRPN)
  CMDN_buff = CMDN_max * Cai / (Cai + K_mCMDN)
Component calcium_fluxes_in_the_SR
  values: tau_on = 2 millisecond, tau_off = 2 millisecond, tau_tr = 180 millisecond, t = 0 millisecond, K_mrel = 0.8 micromolar, delta_Ca_ith = 0.18 micromolar, CSQN_max = 10 millimolar, CSQN_th = 0.7 millimolar, K_mCSQN = 0.8 millimolar, K_mup = 0.92 micromolar, I_up = 0.005 millimolar per millisecond, Ca_NSR_max = 0.15 millimolar
  i_rel = G_rel * (Ca_JSR - Cai)
  G_rel = G_rel_max * (delta_Ca_i2 - delta_Ca_ith) / (K_mrel + delta_Ca_i2 - delta_Ca_ith) * (1 - exp(-t / tau_on)) * exp(-t / tau_off)
  G_rel_max = {0 if delta_Ca_i2 < delta_Ca_ith; otherwise 60}
  CSQN_buff = CSQN_max * Ca_JSR / (Ca_JSR + K_mCSQN)
  i_up = I_up * Cai / (Cai + K_mup)
  i_leak = K_leak * Ca_NSR
  K_leak = I_up / Ca_NSR_max
  i_tr = (Ca_NSR - Ca_JSR) / tau_tr
Component ionic_concentrations
  values: Nai = 10 millimolar, Nao = 140 millimolar, Cai = 0.12 micromolar, Cao = 1.8 millimolar, Ki = 145 millimolar, Ko = 5.4 millimolar, Ca_NSR = 15 millimolar, A_cap = 0.000153 mm2
  d(Nai)/dtime = (-(i_Na + i_CaNa + i_Na_b + i_NaCa * 3 + i_NaK * 3)) * A_cap / (V_myo * F)
  d(Cai)/dtime = (i_CaCa + i_p_Ca + i_Ca_b + i_Ca_T - i_NaCa) * A_cap / (2 * V_myo * F) + i_rel * V_JSR / V_myo + (i_leak - i_up) * V_NSR / V_myo
  d(Ki)/dtime = (-(i_CaK + i_Kr + i_Ks + i_K1 + i_Kp + i_to + -i_NaK * 2)) * A_cap / (V_myo * F)
  d(Ko)/dtime = (i_CaK + i_Kr + i_Ks + i_K1 + i_Kp + i_to + -i_NaK * 2) * A_cap / (V_cleft * F)
  d(Ca_JSR)/dtime = -(i_rel - i_tr * V_NSR / V_JSR)
  d(Ca_NSR)/dtime = -(i_leak + i_tr - i_up)
  d(Ca_foot)/dtime = (-i_CaCa) * A_cap / (2 * V_myo * F) * R_A_V

This is An Interactive Computer Model Of Rabbit Ventricular Myocyte Ion Channels and Ca Transport, 2001 (CellML model, repository Chaste/cellml).

Publication: PMID 11698264

This is the original unchecked version of the model imported from the previous CellML model repository, 24-Jan-2006.
In 2001 Jose Puglisi and Donald Bers published an interactive computer model of rabbit ventricular myocyte ion channels and Ca transport (see the figure below). An interactive computer program, LabHEART, was developed to simulate the action potential, ionic currents and Ca handling mechanisms in a rabbit ventricular myocyte. Please click here to download the latest version of LabHeart.
Since Hodgkin and Huxley published their mathematical model of the squid axon in 1952 several groups have extended this modelling to cardiac ionic currents and action potentials. Ca also plays an essential role in cardiac excitation-contraction coupling, and the dynamic interplay between the action potential and Ca regulation mechanisms has come to be included in cardiac cell models.
Of the many electrophysiological models, Luo and Rudy's dynamic model (1994) has perhaps become the standard, updated with modifications based on experimental data generated by other research groups (for example Zeng, Laurita, Rosenbaum and Rudy (1995), Shaw and Rudy (1997), Viswanathan, Shaw and Rudy (1999) and Faber and Rudy (2000)). Jose Puglisi and Donald Bers adapted the equations from Luo and Rudy to rabbit ventricular myocytes using values obtained from the literature and from their own laboratory. The main differences between this model and Luo-Rudy II is the inclusion of a transient outward K current (i_to) and Ca-activated Cl current (i_Cl_Ca), as well as altering the kinetics of the T-type Ca channel (i_Ca_T), the rapid component of the delayed rectifier K current (i_Kr) and the rescaling of several conductances to match results in the rabbit ventricle.
The complete original paper reference is cited below:
LabHEART: an interactive computer model of rabbit ventricular myocyte ion channels and Ca transport, Jose L. Puglisi and Donald M. Bers, 2001, American Journal of Physiology , 281, C2049-C2060. PubMed ID: 11698264